# UDP-N-acetyl-D-glucosamine:6-[2-(N-acetyl-beta-D-glucosaminyl)-alpha-D-mannosyl]-glycoprotein 6-beta-N-acetyl-D-glucosaminyltransferase
KEGG reaction R04665

## Equation
UDP-N-acetyl-alpha-D-glucosamine + 6-(2-[N-Acetyl-beta-D-glucosaminyl]-alpha-D-mannosyl)-beta-D-mannosyl-R <=> UDP + 6-(2,6-Bis[N-acetyl-beta-D-glucosaminyl]-alpha-D-mannosyl)-beta-D-mannosyl-R

## Compounds
UDP (C00015, C9H14N2O12P2)
UDP-N-acetyl-alpha-D-glucosamine (C00043, C17H27N3O17P2)
6-(2-[N-Acetyl-beta-D-glucosaminyl]-alpha-D-mannosyl)-beta-D-mannosyl-R (C04944, C20H34NO16R)
6-(2,6-Bis[N-acetyl-beta-D-glucosaminyl]-alpha-D-mannosyl)-beta-D-mannosyl-R (C05159)

## Substrate-product pairs
UDP / UDP-N-acetyl-alpha-D-glucosamine (RC00005)
6-(2-[N-Acetyl-beta-D-glucosaminyl]-alpha-D-mannosyl)-beta-D-mannosyl-R / 6-(2,6-Bis[N-acetyl-beta-D-glucosaminyl]-alpha-D-mannosyl)-beta-D-mannosyl-R (RC00059)

## Enzymes
alpha-1,6-mannosyl-glycoprotein 6-beta-N-acetylglucosaminyltransferase (EC 2.4.1.155)
